cGMP signaling and myocardial dysfunction and remodeling in HFpEF
The cGMP Signaling Pathway as a Therapeutic Target in Heart Failure With Preserved Ejection Fraction. Stephen J. Greene, et al. J Am Heart Assoc. 2013 Dec;2(6):e000536. PMC3886746, F2

cGMP signaling and myocardial dysfunction and remodeling in HFpEF. Comorbidities induce a systemic proinflammatory state with elevated plasma levels of interleukin (IL)–6, tumor necrosis factor (TNF)–α, soluble ST2 (sST2), and pentraxin 3. Coronary microvascular endothelial cells reactively produce reactive oxygen species (ROS), vascular cell adhesion molecules (VCAMs), and E‐selectin. Production of ROS leads to formation of peroxynitrite (ONOO−) and reduced nitric oxide (NO) bioavailability, both of which lower soluble guanylate cyclase (sGC) activity in adjacent cardiomyocytes. Lower sGC activity decreases cyclic guanosine monophosphate concentration and protein kinase G (PKG) activity. Low PKG activity increases resting tension (Fpassive) of cardiomyocytes because of hypophosphorylation of titin and removes the brake on prohypertrophic stimuli inducing cardiomyocyte hypertrophy. VCAM and E‐selectin expression in endothelial cells favors migration into the subendothelium of monocytes. These monocytes release transforming growth factor β (TGF‐β). The latter stimulates conversion of fibroblasts to myofibroblasts, which deposit collagen in the interstitial space. cGMP indicates cyclic guanosine monophosphate; COPD, chronic obstructive pulmonary disease; HFpEF, heart failure with preserved ejection fraction. Adapted and modified with permission from Paulus and Tschope.

Text mining of the figure suggests these Homo sapiens genes: TNF, TGFB3, TGFB1, TGFB2, IL6, ARCN1
